# potassium voltage-gated channel Shal-related subfamily D member 3
KEGG ortholog K04893
Symbol: KCND3, KV4.3

Pathways:
Spinocerebellar ataxia (map05017)

Diseases:
Spinocerebellar ataxia (SCA) (H00063)
Brugada syndrome (H00728)

Functional classification:
KEGG Orthology (KO) > Brite Hierarchies > Protein families: signaling and cellular processes > Ion channels
Ion channels > Voltage-gated cation channels > Potassium channel, voltage-gated (Kv)

Genes in model organisms:
Homo sapiens (human): KCND3
Mus musculus (house mouse): Kcnd3
Rattus norvegicus (rat): Kcnd3
Danio rerio (zebrafish): kcnd3

Cross-references:
GO: 0005250
TC: 1.A.1.2.19

References:
Dilks D et al. Cloning and expression of the human kv4.3 potassium channel. J Neurophysiol 81:1974-7 (1999) doi:10.1152/jn.1999.81.4.1974
